Pathway: glycine biosynthesis
Organism: Janthinobacterium sp. (strain Marseille) (Minibacterium massiliensis)

Class: Amino-acid biosynthesis

Sub-pathway: glycine from L-serine
Step 1 of 1: Serine hydroxymethyltransferase, gene glyA (mma_2443), UniProt A6T0T6, EC 2.1.2.1
  (6R)-5,10-methylene-5,6,7,8-tetrahydrofolate + glycine + H2O = (6S)-5,6,7,8-tetrahydrofolate + L-serine [RHEA:15481]
  Cofactors: pyridoxal 5'-phosphate
  Location: Cytoplasm
  Evidence for the pathway: by sequence model
